Energy metabolism: steps and enzymes across species

Class: Energy metabolism. Curated in 1 organisms.

Members:
- N-fatty-acyl-amino acid synthase/hydrolase PM20D1 (EC 3.5.1.114, 3.5.1.14), 1 protein: an N-acyl-L-amino acid + H2O = an L-alpha-amino acid + a carboxylate; an N-acyl-aromatic L-alpha-amino acid + H2O = an aromatic L-alpha-amino acid + a carboxylate; L-phenylalanine + (9Z)-octadecenoate = N-(9Z-octadecenoyl)-L-phenylalanine + H2O; N-(9Z-octadecenoyl)-L-leucine + H2O = L-leucine + (9Z)-octadecenoate; N-(5Z,8Z,11Z,14Z)-eicosatetraenoyl-glycine + H2O = (5Z,8Z,11Z,14Z)-eicosatetraenoate + glycine; N-hexadecanoyl-L-phenylalanine + H2O = hexadecanoate + L-phenylalanine; N-octadecanoyl-L-phenylalanine + H2O = octadecanoate + L-phenylalanine; N-(4Z,7Z,10Z,13Z,16Z,19Z-docosahexaenoyl)-L-phenylalanine + H2O = (4Z,7Z,10Z,13Z,16Z,19Z)-docosahexaenoate + L-phenylalanine; N-(9Z-octadecenoyl)-L-asparagine + H2O = L-asparagine + (9Z)-octadecenoate; (9Z)-octadecenoate + glycine = N-(9Z-octadecenoyl)glycine + H2O; N-(9Z-octadecenoyl)-L-lysine + H2O = L-lysine + (9Z)-octadecenoate; N-(9Z-octadecenoyl)-L-methionine + H2O = (9Z)-octadecenoate + L-methionine; N-(9Z-octadecenoyl)-L-serine + H2O = L-serine + (9Z)-octadecenoate; N-(9Z-octadecenoyl)-L-tryptophan + H2O = L-tryptophan + (9Z)-octadecenoate; N-(9Z-octadecenoyl)-L-tyrosine + H2O = L-tyrosine + (9Z)-octadecenoate; N-(9Z-octadecenoyl)-L-glutamine + H2O = L-glutamine + (9Z)-octadecenoate; N-(5Z,8Z,11Z,14Z-eicosatetraenoyl)-L-serine + H2O = (5Z,8Z,11Z,14Z)-eicosatetraenoate + L-serine; (5Z,8Z,11Z,14Z)-eicosatetraenoate + L-phenylalanine = N-(5Z,8Z,11Z,14Z-eicosatetraenoyl)-L-phenylalanine + H2O
